Source: MiMeDB, the Microbial Metabolites Database

Reactions (main precursor => main product)
Uridine 5'-monophosphate => NADP(+); enzyme: tRNA-dihydrouridine(47) synthase [NAD(P)(+)]; found in 33 microbes, among them Aspergillus clavatus, Aspergillus fischeri, Aspergillus niger, Scheffersomyces stipitis, Pyricularia oryzae, Meyerozyma guilliermondii, Lodderomyces elongisporus, Histoplasma capsulatum, Botrytis cinerea, Saccharomyces cerevisiae, Sclerotinia sclerotiorum, Vanderwaltozyma polyspora, Coprinopsis cinerea, Malassezia globosa, Cryptococcus neoformans, Aspergillus terreus, Parastagonospora nodorum, Coccidioides immitis, Chaetomium globosum, Aspergillus oryzae, Ustilago maydis, Aspergillus fumigatus, Candida albicans, Aspergillus nidulans, Debaryomyces hansenii, Yarrowia lipolytica, Kluyveromyces lactis, Candida glabrata, Eremothecium gossypii, Neurospora crassa, Schizosaccharomyces pombe; source RHEA
NAD => Uridine 5'-monophosphate; enzyme: tRNA-dihydrouridine(47) synthase [NAD(P)(+)]; found in 33 microbes, among them Aspergillus clavatus, Aspergillus fischeri, Aspergillus niger, Scheffersomyces stipitis, Pyricularia oryzae, Meyerozyma guilliermondii, Lodderomyces elongisporus, Histoplasma capsulatum, Botrytis cinerea, Saccharomyces cerevisiae, Sclerotinia sclerotiorum, Vanderwaltozyma polyspora, Coprinopsis cinerea, Malassezia globosa, Cryptococcus neoformans, Aspergillus terreus, Parastagonospora nodorum, Coccidioides immitis, Chaetomium globosum, Aspergillus oryzae, Ustilago maydis, Aspergillus fumigatus, Candida albicans, Aspergillus nidulans, Debaryomyces hansenii, Yarrowia lipolytica, Kluyveromyces lactis, Candida glabrata, Eremothecium gossypii, Neurospora crassa, Schizosaccharomyces pombe; source RHEA
Uridine 5'-monophosphate => NAD; enzyme: tRNA-dihydrouridine(47) synthase [NAD(P)(+)]; found in 33 microbes, among them Aspergillus clavatus, Aspergillus fischeri, Aspergillus niger, Scheffersomyces stipitis, Pyricularia oryzae, Meyerozyma guilliermondii, Lodderomyces elongisporus, Histoplasma capsulatum, Botrytis cinerea, Saccharomyces cerevisiae, Sclerotinia sclerotiorum, Vanderwaltozyma polyspora, Coprinopsis cinerea, Malassezia globosa, Cryptococcus neoformans, Aspergillus terreus, Parastagonospora nodorum, Coccidioides immitis, Chaetomium globosum, Aspergillus oryzae, Ustilago maydis, Aspergillus fumigatus, Candida albicans, Aspergillus nidulans, Debaryomyces hansenii, Yarrowia lipolytica, Kluyveromyces lactis, Candida glabrata, Eremothecium gossypii, Neurospora crassa, Schizosaccharomyces pombe; source RHEA
NADP(+) => Uridine 5'-monophosphate; enzyme: tRNA-dihydrouridine(16/17) synthase [NAD(P)(+)]; found in 2 microbes, among them Saccharomyces cerevisiae, Schizosaccharomyces pombe; source RHEA
Uridine 5'-monophosphate => NADP(+); enzyme: tRNA-dihydrouridine(16/17) synthase [NAD(P)(+)]; found in 2 microbes, among them Saccharomyces cerevisiae, Schizosaccharomyces pombe; source RHEA
NAD => Uridine 5'-monophosphate; enzyme: tRNA-dihydrouridine(16/17) synthase [NAD(P)(+)]; found in 2 microbes, among them Saccharomyces cerevisiae, Schizosaccharomyces pombe; source RHEA
Uridine 5'-monophosphate => NAD; enzyme: tRNA-dihydrouridine(16/17) synthase [NAD(P)(+)]; found in 2 microbes, among them Saccharomyces cerevisiae, Schizosaccharomyces pombe; source RHEA
NADP(+) => Uridine 5'-monophosphate; enzyme: tRNA-dihydrouridine(16) synthase; found in 25 microbes, among them Ralstonia eutropha, Escherichia coli, Haemophilus influenzae, Azotobacter vinelandii, Shigella flexneri, Haemophilus ducreyi, Vibrio parahaemolyticus, Pseudomonas syringae, Pseudomonas putida, Vibrio vulnificus, Shewanella oneidensis, Ralstonia solanacearum, Salmonella enterica, Yersinia pestis, Pseudomonas aeruginosa, Pasteurella multocida, Neisseria meningitidis, Vibrio cholerae, Saccharomyces cerevisiae, Schizosaccharomyces pombe; source RHEA
NAD => Uridine 5'-monophosphate; enzyme: tRNA-dihydrouridine(16) synthase; found in 25 microbes, among them Ralstonia eutropha, Escherichia coli, Haemophilus influenzae, Azotobacter vinelandii, Shigella flexneri, Haemophilus ducreyi, Vibrio parahaemolyticus, Pseudomonas syringae, Pseudomonas putida, Vibrio vulnificus, Shewanella oneidensis, Ralstonia solanacearum, Salmonella enterica, Yersinia pestis, Pseudomonas aeruginosa, Pasteurella multocida, Neisseria meningitidis, Vibrio cholerae, Saccharomyces cerevisiae, Schizosaccharomyces pombe; source RHEA
S-Adenosylmethionine => formate; enzyme: 5-hydroxybenzimidazole synthase BzaA; found in 8 microbes, among them Eubacterium limosum, Desulfobacterium autotrophicum, Geobacter sulfurreducens, Desulfuromonas acetoxidans, Moorella thermoacetica, Geobacter metallireducens; source RHEA
L-Glutamine => L-Glutamic acid; enzyme: Archaeosine synthase; found in 2 microbes; source RHEA
NAD => Uridine 5'-monophosphate; enzyme: Probable tRNA-dihydrouridine synthase; found in 49 microbes, among them Helicobacter pylori, Bacillus subtilis, Serratia marcescens, Proteus vulgaris, Klebsiella pneumoniae, Pectobacterium carotovorum, Aquifex aeolicus, Treponema pallidum, Salmonella enterica, Escherichia coli, Rhizobium leguminosarum, Haemophilus influenzae, Azospirillum brasilense, Staphylococcus aureus, Mycobacterium tuberculosis, Rhodobacter capsulatus, Rickettsia bellii, Rickettsia felis, Mycobacterium leprae, Synechocystis sp. PCC 6803, Staphylococcus epidermidis, Rickettsia typhi, Haemophilus ducreyi, Shigella flexneri, Vibrio parahaemolyticus, Pseudomonas syringae, Pseudomonas putida, Vibrio vulnificus, Shewanella oneidensis, Xanthomonas campestris, Xanthomonas citri, Yersinia pestis, Rickettsia conorii, Pasteurella multocida, Pseudomonas aeruginosa, Vibrio cholerae, Rickettsia prowazekii; source RHEA
L-Cysteine => pyridinium-3-carboxylic acid-5-thiocarboxylic acid mononucleotide; enzyme: Pyridinium-3,5-bisthiocarboxylic acid mononucleotide synthase; found in 1 microbe, among them Lactiplantibacillus plantarum; source RHEA
Uridine diphosphate-N-acetylglucosamine => Uridine 5'-diphosphate; enzyme: Beta-1,3-galactosyl-O-glycosyl-glycoprotein beta-1,6-N-acetylglucosaminyltransferase; found in 4 microbes; source RHEA
L-Cysteine => pyridinium-3,5-bisthiocarboxylic acid mononucleotide; enzyme: Pyridinium-3,5-bisthiocarboxylic acid mononucleotide synthase; found in 1 microbe, among them Lactiplantibacillus plantarum; source RHEA
L-Glutamic acid => alpha-Ketoglutarate; enzyme: 8-demethyl-8-aminoriboflavin-5'-phosphate synthase; found in 1 microbe; source RHEA
UDP-Glucuronic acid => Uridine 5'-diphosphate; enzyme: Hyaluronan synthase; found in 3 microbes; source RHEA
UDP-N-acetyl-alpha-D-galactosamine => Uridine 5'-diphosphate; enzyme: Chondroitin synthase; found in 2 microbes, among them Escherichia coli, Pasteurella multocida; source RHEA
L-Cysteine => Niacinamide; enzyme: Thiamine thiazole synthase; found in 28 microbes, among them Halobacterium salinarum, Haloferax volcanii, Haloquadratum walsbyi, Natronomonas pharaonis, Haloarcula marismortui, Aeropyrum pernix, Sclerotinia sclerotiorum, Coprinopsis cinerea, Histoplasma capsulatum, Candida albicans, Fusarium vanettenii, Puccinia graminis, Aspergillus nidulans, Fusarium oxysporum, Fusarium phaseoli, Saccharomyces cerevisiae, Schizosaccharomyces pombe, Parastagonospora nodorum, Neurospora crassa, Yarrowia lipolytica, Ustilago maydis, Aspergillus fumigatus, Eremothecium gossypii, Aspergillus oryzae, Uromyces viciae-fabae; source RHEA
Oxygen => Water; enzyme: 1H-pyrrole-2-carbonyl-[peptidyl-carrier protein] chlorinase; found in 1 microbe, among them Pseudomonas fluorescens; source RHEA
alpha-Ketoglutarate => Succinic acid; enzyme: L-threonyl-[L-threonyl-carrier protein] 4-chlorinase; found in 1 microbe, among them Pseudomonas syringae; source RHEA
cyclooctat-9-ene-5,7-diol => Cyclooctatin; enzyme: Cyclooctatin synthase; found in 1 microbe; source RHEA
D-Ribulose 5-phosphate => 1-Deoxy-D-xylulose 5-phosphate; enzyme: 1-deoxyxylulose-5-phosphate synthase YajO; found in 1 microbe; source RHEA
(S)-Methylmalonyl-CoA => Water; enzyme: Phenolphthiocerol/phthiocerol polyketide synthase subunit C; found in 14 microbes, among them Mycobacterium tuberculosis, Mycobacterium bovis; source RHEA
(S)-Methylmalonyl-CoA => Water; enzyme: Mycoketide-CoA synthase; found in 1 microbe, among them Mycobacterium tuberculosis; source RHEA
(S)-Methylmalonyl-CoA => Water; enzyme: Phthioceranic/hydroxyphthioceranic acid synthase; found in 5 microbes, among them Mycobacterium bovis, Mycobacterium tuberculosis; source RHEA
4-chloro-L-lysine => Formaldehyde; enzyme: 4-chloro-allylglycine synthase; found in 1 microbe; source RHEA
Selenophosphate => (2E)-thiogeraniol; enzyme: tRNA 2-selenouridine synthase; found in 102 microbes, among them Aeromonas hydrophila, Shewanella sp. ANA-3, Escherichia coli, Shewanella sp. W3-18-1, Shewanella amazonensis, Psychromonas ingrahamii, Marinobacter nauticus, Verminephrobacter eiseniae, Shewanella baltica, Shewanella loihica, Aeromonas salmonicida, mendocina, Shewanella putrefaciens, Pseudomonas putida, Sulfurovum sp. NBC37-1, Pseudomonas aeruginosa, Cronobacter sakazakii, Shewanella sediminis, Serratia proteamaculans, Shewanella pealeana, Bordetella petrii, Salmonella enterica, Shewanella halifaxensis, Shewanella woodyi, Cupriavidus taiwanensis, Shigella boydii, Proteus mirabilis, Escherichia fergusonii, Shewanella piezotolerans, Azotobacter vinelandii, Shewanella frigidimarina, Nitrosomonas eutropha, Shewanella sp. MR-4, Shewanella sp. MR-7, Ralstonia eutropha, Shigella flexneri, Alcanivorax borkumensis, Shewanella denitrificans, Pseudomonas entomophila, Chromohalobacter salexigens, Hahella chejuensis, Sulfurimonas denitrificans, Thiomicrospira crunogena, Shigella dysenteriae, Pseudomonas fluorescens, Shigella sonnei, psychrerythraea, Pseudomonas syringae, Photobacterium profundum, Bdellovibrio bacteriovorus, Bordetella bronchiseptica, Nitrosomonas europaea, Shewanella oneidensis; source RHEA
1D-myo-inositol 3-phosphate => CMP; enzyme: Phosphatidylinositol phosphate synthase; found in 9 microbes, among them Mycobacterium bovis, Mycobacterium abscessus, Mycobacterium marinum, Mycobacterium tuberculosis, Propionibacterium acnes, Streptomyces avermitilis, Corynebacterium glutamicum, Mycobacterium smegmatis; source RHEA
L-Serine => diphosphate; enzyme: Enterobactin synthase component F; found in 5 microbes, among them Escherichia coli, Shigella flexneri, Vibrio anguillarum, Bacillus cereus; source RHEA
L-Serine => diphosphate; enzyme: Vanchrobactin synthase VabF; found in 2 microbes, among them Vibrio anguillarum, Bacillus cereus; source RHEA
L-Alanine => diphosphate; enzyme: Phosphinothricin tripeptide synthase PhsC; found in 3 microbes; source RHEA
L-Alanine => diphosphate; enzyme: Phosphinothricin tripeptide synthase PhsC; found in 3 microbes, among them Streptomyces viridochromogenes, Pseudomonas aeruginosa; source RHEA
(E)-ascladiol => Patulin; enzyme: Patulin synthase; found in 2 microbes, among them Penicillium expansum, Aspergillus clavatus; source RHEA
S-Adenosylmethionine => 5'-Deoxyadenosine; enzyme: Archaeosine synthase subunit beta; found in 2 microbes, among them Thermococcus kodakarensis, Methanosarcina acetivorans; source RHEA
Fe(II)-heme o => Fe(II)-heme a; enzyme: Heme A synthase; found in 160 microbes, among them Listeria welshimeri, Bacillus thuringiensis, Paracoccus denitrificans, bacilliformis, Rhodobacter sphaeroides, thermodenitrificans, Bradyrhizobium sp. ORS278, Orientia tsutsugamushi, Bradyrhizobium sp. BTAi1, Flavobacterium johnsoniae, Acidiphilium cryptum, Staphylococcus aureus, Sphingomonas wittichii, Brucella ovis, Flavobacterium psychrophilum, Sinorhizobium medicae, Ochrobactrum anthropi, Bacillus cytotoxicus, Parvibaculum lavamentivorans, Xanthobacter autotrophicus, amyloliquefaciens, Rickettsia canadensis, Rickettsia massiliae, Bacillus pumilus, Rickettsia akari, Rickettsia rickettsii, Rickettsia bellii, Azorhizobium caulinodans, Dinoroseobacter shibae, Gluconacetobacter diazotrophicus, Bartonella tribocorum, Brucella canis, Bacillus weihenstephanensis, Methylobacterium extorquens, Brucella suis, Caulobacter sp. K31, Methylobacterium sp. 4-46, Lysinibacillus sphaericus, Methylobacterium radiotolerans, Exiguobacterium sibiricum, Methylobacterium populi, Beijerinckia indica, Brucella abortus, Wolbachia endosymbiont of Culex quinquefasciatus, Rhizobium etli, Rhodopseudomonas palustris, Rhizobium leguminosarum, Rhodospirillum centenum, Bacillus cereus, Methylobacterium chloromethanicum, Listeria monocytogenes, Caulobacter crescentus, Methylobacterium nodulans, Staphylococcus carnosus, Macrococcus caseolyticus, Agrobacterium tumefaciens, Agrobacterium vitis, Anaplasma marginale, Wolbachia sp. wRi, Brucella melitensis, Bacillus anthracis, Rhizobium sp. NGR234, Rickettsia africae, Exiguobacterium sp. AT1b, Bacillus subtilis, Geobacillus thermodenitrificans, Alkalihalobacillus pseudofirmus, Nitrosomonas eutropha, Maricaulis maris, Granulibacter bethesdensis, Hyphomonas neptunium, Chelativorans sp. BNC1, Roseobacter denitrificans, Ruegeria sp. TM1040, Sphingopyxis alaskensis, Nitrobacter hamburgensis, Jannaschia sp. CCS1, Novosphingobium aromaticivorans, Neorickettsia sennetsu, Ehrlichia chaffeensis, Anaplasma phagocytophilum, Erythrobacter litoralis, Magnetospirillum magneticum, Nitrosospira multiformis, Nitrobacter winogradskyi, Ehrlichia canis, Staphylococcus saprophyticus, Candidatus Pelagibacter ubique, Staphylococcus haemolyticus, Rickettsia felis, Ehrlichia ruminantium, malayi, Staphylococcus epidermidis, Geobacillus kaustophilus, Ruegeria pomeroyi, Bacillus clausii, Bacillus licheniformis, Symbiobacterium thermophilum, Bartonella quintana, Bartonella henselae, melanogaster, Nitrosomonas europaea, Bradyrhizobium japonicum, Oceanobacillus iheyensis, Listeria innocua, Rickettsia conorii, Sinorhizobium meliloti, Mesorhizobium japonicum, Bacillus halodurans, Rickettsia prowazekii; source RHEA
(S)-8-amino-7-oxononanoic acid => (7R,8S)-8-amino-7-(carboxyamino)nonanoic acid; enzyme: (S)-8-amino-7-oxononanoate synthase BioU; found in 2 microbes, among them Haloferax mediterranei, Synechocystis sp. PCC 6803; source RHEA
(S)-8-amino-7-oxononanoic acid => Water; enzyme: (S)-8-amino-7-oxononanoate synthase BioU; found in 2 microbes, among them Haloferax mediterranei, Synechocystis sp. PCC 6803; source RHEA
Water => (7R,8S)-8-amino-7-(carboxyamino)nonanoic acid; enzyme: (S)-8-amino-7-oxononanoate synthase BioU; found in 2 microbes, among them Haloferax mediterranei, Synechocystis sp. PCC 6803; source RHEA
N(1)-(3,4-dihydroxybenzoyl)-N(8),N'(8)-citryl-bis(spermidine) => Petrobactin; enzyme: Petrobactin synthase; found in 1 microbe, among them Bacillus anthracis; source RHEA
Malonyl-CoA => S-Adenosylhomocysteine; enzyme: Fumigermin synthase; found in 1 microbe, among them Aspergillus fumigatus; source RHEA
N(8),N'(8)-citryl-bis(spermidine) => N(1)-(3,4-dihydroxybenzoyl)-N(8),N'(8)-citryl-bis(spermidine); enzyme: Petrobactin synthase; found in 1 microbe, among them Bacillus anthracis; source RHEA
N(8)-citryl-spermidine => N(1)-(3,4-dihydroxybenzoyl)-N(8)-citryl-spermidine; enzyme: Petrobactin synthase; found in 1 microbe, among them Bacillus anthracis; source RHEA
Malonyl-CoA => Water; enzyme: Non-reducing polyketide synthase aptA; found in 1 microbe; source RHEA
Malonyl-CoA => Water; enzyme: Non-reducing polyketide synthase adaA; found in 2 microbes, among them Aspergillus niger; source RHEA
Malonyl-CoA => Water; enzyme: Non-reducing polyketide synthase ptaA; found in 12 microbes, among them Pestalotiopsis fici, Aspergillus aculeatus, Aspergillus novofumigatus, Paecilomyces divaricatus, Cryptosporiopsis sp. 8999, Claviceps purpurea, Pseudocercospora fijiensis, Passalora fulva, Aspergillus terreus, Aspergillus fumigatus, Aspergillus nidulans; source RHEA
Malonyl-CoA => Carbon dioxide; enzyme: Non-reducing polyketide synthase pkgA; found in 1 microbe; source RHEA

Reaction type: Synthesis